MNXR160431: Phosphatidyl cholinephospho lipaseC(C16:0,C18:2)

Reaction: Diacylglycerol(plasmodium,C16:0,C18:2) + phosphocholine = Phosphatidyl choline(plasmodium,C16:0,C18:2) + H2O
Not balanced or not checked.
Compounds:
- Diacylglycerol(plasmodium,C16:0,C18:2) (MNXM1092766; biggM:dag_pf_16_0_18_2)
- phosphocholine (MNXM229; chebi:295975), C5H13NO4P, charge -1, SMILES C[N+](C)(C)CCOP(=O)([O-])[O-]
- Phosphatidyl choline(plasmodium,C16:0,C18:2) (MNXM1093828; biggM:pchol_pf_16_0_18_2)
- H2O (WATER; mnx:WATER), H2O, charge 0, SMILES [H]O[H]

The same reaction in each source database:
- BiGG PCPLC_16_0_18_2 (Phosphatidyl cholinephospho lipaseC(C16:0,C18:2)): H+ + Choline phosphate C5H13NO4P + Diacylglycerol(plasmodium,C16:0,C18:2) = H2O H2O + Phosphatidyl choline(plasmodium,C16:0,C18:2)
